Automatic matches of the figure's words to Homo sapiens gene names (unchecked): USP15, EZH2, MAVS, TSPAN6, PLK1, NLRX1, TRAF3, RNF125, SMURF2, IRF3

Caption: Additional negative regulators prevent or diminish the activity of MAVS, which blocks downstream formation of the signaling synapse and transcription factors. A20 may prevent the initial activation of MAVS, whereas Atg5-Atg12, USP15, and EZH2 prevent CARD-CARD interactions between MAVS and the RLRs by binding the MAVS CARD. TSPAN6, PLK1, and possibly LGP2 inhibit interactions between MAVS and downstream adaptor proteins. PPMA1 de-activates MAVS by de-phosphorylation. PSAM7 and E3 ubiquitin ligases, such as MARCH5, RNF125, SMURF2, and AIP4 target MAVS for degradation by the proteasome. NLRX1 also targets MAVS for degradation, but through the autophagy pathway.
Paper: Negative regulators of the RIG-I-like receptor signaling pathway. Kendra M. Quicke, et al. Eur J Immunol. ;47(4):615-628. PMC5554756, F3
Pathway figure: Negative regulators of the RIG-I-like receptor signaling pathway
